ASK1 (SGD:S000001535)
Organism: Saccharomyces cerevisiae S288C
Type: Gene Ontology causal activity model

Annotated activities:
- ASK1 acts in positive regulation of attachment of spindle microtubules to kinetochore [direct assay: PMID 20479465]
- ASK1 acts in positive regulation of microtubule polymerization [direct assay: PMID 15664196]
Other statements:
- ASK1 (contributes to microtubule binding) [direct assay: PMID 15664196]
- ASK1 (contributes to microtubule plus-end binding) [direct assay: PMID 20479465]
- ASK1 (part of DASH complex) [direct assay: PMID 15664196]